phosphoribosyl-dephospho-CoA transferase
KEGG ortholog K13934
Symbol: mdcG
EC: 2.7.7.66

[Reactions catalysed]
* 2'-(5-Triphosphoribosyl)-3'-dephospho-CoA + Apo-[acyl-carrier protein] <=> Acyl-carrier protein + Diphosphate (R10706)

[Genes in model organisms]
* Pseudomonas aeruginosa PAO1: PA0213
